Proposed Pathophysiology of the GALE p
Immunological Manifestations in GALE Deficiency: Extending the Spectrum Beyond Thrombocytopenia and Galactosemia. Eyal Kristal, et al. J Clin Immunol. 2026 Apr 16;46(1). PMC13201354, F1

Proposed Pathophysiology of the GALE p.R51W Variant. (A) Metabolic and Glycosylation Crosstalk. The p.R51W variant impairs both galactose metabolism via the Leloir pathway and the interconversion of nucleotide sugars (UDP-Gal and UDP-GalNAc). This dual defect is predicted to disrupt the availability of critical donors required for downstream protein and lipid glycosylation (B) Quantitative B-cell Defect. Impaired glycosylation during lymphopoiesis may lead to reduced central B-cell output, consistent with absolute KREC counts below the age-specific 5th percentile. The resulting global B-cell lymphopenia likely reflects a combination of decreased bone marrow production and disrupted peripheral homeostasis (C) Qualitative Humoral Dysfunction. GALE-associated glycosylation defects may alter humoral immunity, resulting in impaired vaccine-specific antibody responses. In addition, elevated serum IgG3 may reflect compensatory plasmablast differentiation or altered IgG3 half-life secondary to aberrant hinge-region O-glycosylation
